Pathway figure: Part of the tamoxifen metabolic pathway
Paper: Effects of Pharmacogenetics on the Pharmacokinetics and Pharmacodynamics of Tamoxifen. Aurelia H. M. de Vries Schultink, et al. Clin Pharmacokinet. 2015;54(8):797-810. PMC4513218, F1
Possible Homo sapiens genes, matched automatically to the figure's text: CYP2D6, CYP2B6, CYP2C9, CYP2C19, CYP3A4

Caption: Part of the tamoxifen metabolic pathway. Bold enzymes illustrate a higher extent of contribution to the formation of the metabolite []. CYP cytochrome P450
